Scheme of the insulin/IGF-1 signaling pathway (IIS) in C
Exploring Target Genes Involved in the Effect of Quercetin on the Response to Oxidative Stress in Caenorhabditis elegans. Begoña Ayuda-Durán, et al. Antioxidants (Basel). 2019 Dec;8(12):585. PMC6943653, Figure 1

Scheme of the insulin/IGF-1 signaling pathway (IIS) in C. elegans. The components of the pathway that promote IIS are colored red and those that either antagonize IIS or are antagonized by IIS are colored green.

Possible Homo sapiens genes, matched automatically to the figure's text: PDK1, AKT1, SGK1
